MNXR202788: reaction in the MetaNetX namespace

Reaction: 9-hydroxy-octadecanoate (MNXM104659) + a triacylglycerol (MNXM732992) = 9-(acyloxy)-octadecanoate (MNXM1561309) + a 1,3-diacylglycerol (MNXM728235)
Not balanced or not checked.
Compounds:
- 9-hydroxy-octadecanoate (MNXM104659; chebi:136286), C18H35O3, charge -1, SMILES CCCCCCCCCC(O)CCCCCCCC(=O)[O-]
- a triacylglycerol (MNXM732992; chebi:17855), C6H5O6*3, charge 0, SMILES [*]C(=O)OCC(COC([*])=O)OC([*])=O
- 9-(acyloxy)-octadecanoate (MNXM1561309; chebi:228230), C19H34O4*, charge -1, SMILES [*]C(=O)OC(CCCCCCCCC)CCCCCCCC(=O)[O-]
- a 1,3-diacylglycerol (MNXM728235; chebi:47777), C5H6O5*2, charge 0, SMILES [*]C(=O)OCC(O)COC([*])=O

The same reaction in each source database:
- Rhea 77987: 9-hydroxy-octadecanoate + a triacylglycerol = 9-(acyloxy)-octadecanoate + a 1,3-diacylglycerol
